A compound

## Properties
* Formula: C16H24O3
* Exact mass: 264.1725
* Mol weight: 264.36

## Reactions
* 1-(4-Hydroxyphenyl)-1-decene-3,5-dione <=> this compound (R08798)
* this compound <=> 1-(3,4-Dihydroxyphenyl)-5-hydroxy-3-decanone (R08802)

## Pathways
* Stilbenoid, diarylheptanoid and gingerol biosynthesis (map00945)
* Biosynthesis of secondary metabolites (map01110)

## Classification
* Lipids > PK  Polyketides > PK15 Phenolic lipids > PK1501 Alkyl phenols and derivatives

The compound described above: 5-Hydroxy-1-(4-hydroxyphenyl)-3-decanone
KEGG compound C17747

## Cross-references
* PubChem: 96024074
